Automatic matches of the figure's words to Homo sapiens gene names (unchecked): PLAA, ERAP1, PDIA3, TAP1, NAMPT, PSMB9, CALR, NUP98, LTF, NUP153, MCM2, TPR, WDHD1, MCM5, MCM6, NUP93, MCM4, SMC1A, MCM3, SMC3, SF3B3, HLA-DRA, DDX3X, RIC8A

Caption: The pathway analysis resulted in two networks with identical scores that passed the threshold. The indicated network matched to “DNA Replication, Recombination, and Repair” containing 29 out of the 319 significant proteins. The network itself consists of 35 proteins. The up-regulated proteins in early stage cervical cancer are marked red, while those that that were down-regulated were not identified in this pathway. The intensity of the color relates to fold-change. The NF-κB complex protein indicated with a red asterisk was identified once (99% protein- and 95% peptide probability with at least one peptide) by LCM, although not differential. The second network that passed the permutation background score is represented in Figure . The symbols shown in the network are explained at http://www.qiagenbioinformatics.com/products/ingenuity-pathway-analysis
Paper: Proteomic alterations in early stage cervical cancer. Coşkun Güzel, et al. Oncotarget. 2018 Apr 6;9(26):18128-18147. PMC5915062, F3
Pathway figure: Proteomic alterations in early stage cervical cancer
